Category: Mitotic spindle
Organism: Homo sapiens
Source: HPA subcellular, location

Members (133):
ABITRAM, ADAMTS18, ADAMTS20, ADRB2, ANAPC7, ANKRD65, ARHGAP6, ARL15, AURKA, B3GNT7, BIRC6, CAMSAP1, CCDC7, CD180, CDC25B, CDC6, CDC7, CENPE, CEP120, CEP76, CFAP99, CKAP2, CKAP2L, CKAP5, CLTC, CNGA1, CRYBB3, CXCR2, CZIB, DCDC2, DCTN1, DHRSX, DLGAP5, DNAH2, DNALI1, DPCD, DPYSL2, DYNLT2B, DZIP1L, EPB41, FAM83D, FER1L6, FGFR1, FKBPL, FSIP2, GPRIN2, GPX2, HAUS3, HEPACAM2, HIGD1B
HNF4G, HYDIN, IFT20, IFT22, IFT43, IFT88, INTS15, IQCB1, KATNAL1, KATNBL1, KIF11, KIF20A, KIF21B, KIF23, KIF2A, KIF2B, KIF5A, KLHL22, KLHL6, KMT5B, KNSTRN, LAMP5, LRRC34, MATK, MGAT5B, MIB1, MYF6, NALCN, NECTIN2, NEK8, NID1, NUDCD2, NXPH3, NYAP2, OTUD7B, PDE11A, PHLPP2, PINLYP, PPP1R3E, PRICKLE4, PRR23A, PRR23B, PRR23C, PTPN7, PYCR3, RASSF4, RMDN2, RNF167, RPLP2, SH3GL2
SHCBP1, SKA3, SKIC2, SLC34A1, SP6, SPAG5, SPESP1, SUGCT, TACC3, TAF1D, TFDP2, TMEM9, TNFRSF17, TPX2, TRAT1, TRIM46, TTC28, TTLL9, TUBB, TUBB1, TUBB2A, TUBB2B, TUBB3, TUBB4A, TUBB4B, TUBB6, TUBB8, TUBB8B, UNC119B, WASHC5, WNT5A, ZNF263, ZNF654